(9S,10S)-9,10-Dihydroxyoctadecanoate (cpd14712) in ModelSEED biochemistry

formula C18H35O4, charge -1, mass 315.0; SMILES CCCCCCCC[C@H](O)[C@@H](O)CCCCCCCC(=O)[O-]; InChIKey VACHUYIREGFMSP-IRXDYDNUSA-M

Synonyms: (9S,10S)-9,10-dihydroxystearate

KEGG C15988; MetaCyc CPD-9002; ChEBI 58797

Formed in:
- H2O + (9S,10S)-10-Hydroxy-9-(phosphonooxy)octadecanoate => Phosphate + (9S,10S)-9,10-Dihydroxyoctadecanoate (rxn07413, EC 3.1.3.76)
- H2O + cis-9,10-Epoxystearic acid <=> (9S,10S)-9,10-Dihydroxyoctadecanoate (rxn16307, EC 3.3.2.-)
Consumed in:
- NADPH + O2 + H+ + (9S,10S)-9,10-Dihydroxyoctadecanoate => H2O + NADP + 9,10,18-Trihydroxystearate (rxn16301, EC 1.14.-.-)